Pathway: Glutamatergic synapse
KEGG reference pathway map04724
Class: Organismal Systems > Nervous system

Glutamate is the major excitatory neurotransmitter in the mammalian central nervous system(CNS). Glutamate is packaged into synaptic vesicles in the presynaptic terminal. Once released into the synaptic cleft, glutamate acts on postsynaptic ionotropic glutamate receptors (iGluRs) to mediate fast excitatory synaptic transmission. Glutamate can also act on metabotropic glutamate receptors (mGluRs) and exert a variety of modulatory effects through their coupling to G proteins and the subsequent recruitment of second messenger systems. Presynaptically localized Group II and Group III mGluRs are thought to represent the classical inhibitory autoreceptor mechanism that suppresses excess glutamate release. After its action on these receptors, glutamate can be removed from the synaptic cleft by EAATs located either on the presynaptic terminal, neighboring glial cells, or the postsynaptic neuron. In glia, glutamate is converted to glutamine, which is then transported back to the presynaptic terminal and converted back to glutamate.

[Interactions and regulation]
  Key: -> activation, -| inhibition, => induced expression, =| repressed expression, --- binding, -+- dissociation, ..> indirect effect, -/- lost interaction, ... state change.
  GRM7 -> GNAI group (GNAI, GNAO, GNB1, GNB2, GNB3, GNB4, GNB5, GNG2, GNG3, GNG4, GNG5, GNG7, GNG8, GNG10, GNG11, GNG12, GNG13, GNGT1, GNGT2)
  GNAI group -> KCNJ3
  GNAI group -| ADCY1 group (ADCY1, ADCY2, ADCY3, ADCY4, ADCY5, ADCY6, ADCY7, ADCY8, ADCY9); CACNA1A
  ADCY1 group -> 3',5'-Cyclic AMP
  3',5'-Cyclic AMP -> PKA
  KCNJ3 -| CACNA1A
  LZTS3 --- SHANK
  SHANK --- HOMER
  HOMER --- HOMER
  HOMER --- GRM1/GRM5
  GRM1/GRM5 -> GRIN1 group (GRIN1, GRIN2A, GRIN2B, GRIN2C, GRIN2D, GRIN3A, GRIN3B); TRPC1; GNAQ; GNAS
  GRM1/GRM5 --- HOMER
  GRM1/GRM5 --- NCDN
  GRIN1 group --- DLG4
  DLG4 --- DLGAP1
  DLGAP1 --- SHANK
  GNAS -> ADCY1 group
  ADCY1 group -> L-Glutamine
  L-Glutamine -> PKA
  GNAQ -> PLCB
  PLCB -> D-myo-Inositol 1,4,5-trisphosphate; Diacylglycerol
  Diacylglycerol -> PRKCA/PRKCB/PRKCG
  PRKCA/PRKCB/PRKCG -> PLA2G4; PLD1_2; ERK
  D-myo-Inositol 1,4,5-trisphosphate -> ITPR1/ITPR2/ITPR3
  HOMER --- ITPR1/ITPR2/ITPR3
  PPP3C/PPP3R -> GRM1/GRM5
  L-Glutamate -> GRM5; GRM3; GRM4/GRM8; GRM2/GRM3; GRIK1 group (GRIK1, GRIK2, GRIK3, GRIK4, GRIK5); GRIA1 group (GRIA1, GRIA2, GRIA3, GRIA4); GRIN1 group; GRM1/GRM5; GRM4/GRM6; GRM7/GRM8
  GRM2/GRM3 -> GNAI group; ADRBK
  GRM4/GRM8 -> GNAI group
  GRM2/GRM3 -> GNAI/GNAO
  GNAI/GNAO -| ADCY1 group
  GRM7/GRM8 -> GNAI/GNAO
  GRM4/GRM6 -> GNAI/GNAO
  Calcium cation -> PRKCA/PRKCB/PRKCG

[Orthologs on the map]
  beta-adrenergic-receptor kinase (ADRBK, GRK, K00910) [EC 2.7.11.15]: human GRK2, GRK3
  phospholipase D1/2 (PLD1_2, K01115) [EC 3.1.4.4]: human PLD1, PLD2; budding yeast SPO14
  glutaminase (glsA, GLS, K01425) [EC 3.5.1.2]: human GLS2, GLS; E. coli glsA, glsB
  glutamine synthetase (glnA, GLUL, K01915) [EC 6.3.1.2]: human GLUL; budding yeast GLN1; E. coli glnA
  classical protein kinase C alpha type (PRKCA, K02677) [EC 2.7.11.13]: human PRKCA, PRKCB, PRKCG; budding yeast PKC1
  voltage-dependent calcium channel P/Q type alpha-1A (CACNA1A, CAV2.1, K04344): human CACNA1A
  protein kinase A (PKA, K04345) [EC 2.7.11.11]: human PRKACA, PRKACB, PRKACG, PRKX; budding yeast TPK1, TPK3, TPK2
  guanine nucleotide-binding protein G(I)/G(S)/G(O) subunit gamma-12 (GNG12, K04347): human GNG12, 648044
  serine/threonine-protein phosphatase 2B catalytic subunit (PPP3C, CNA, K04348) [EC 3.1.3.16]: human PPP3CA, PPP3CB, PPP3CC; budding yeast CNA1, CMP2
  mitogen-activated protein kinase 1/3 (ERK, MAPK1_3, K04371) [EC 2.7.11.24]: human MAPK1, MAPK3; budding yeast FUS3, KSS1
  guanine nucleotide-binding protein G(o) subunit alpha (GNAO, G-ALPHA-O, K04534): human GNAO1
  guanine nucleotide-binding protein G(I)/G(S)/G(T) subunit beta-1 (GNB1, K04536): human GNB1; budding yeast STE4
  guanine nucleotide-binding protein G(I)/G(S)/G(T) subunit beta-2 (GNB2, K04537): human GNB2
  guanine nucleotide-binding protein subunit beta-4 (GNB4, K04538): human GNB4
  guanine nucleotide-binding protein subunit beta-5 (GNB5, K04539): human GNB5
  guanine nucleotide-binding protein G(I)/G(S)/G(O) subunit gamma-3 (GNG3, K04540): human GNG3
  guanine nucleotide-binding protein G(I)/G(S)/G(O) subunit gamma-4 (GNG4, K04541): human GNG4
  guanine nucleotide-binding protein G(I)/G(S)/G(O) subunit gamma-5 (GNG5, K04542): human GNG5
  guanine nucleotide-binding protein G(I)/G(S)/G(O) subunit gamma-7 (GNG7, K04543): human GNG7
  guanine nucleotide-binding protein G(I)/G(S)/G(O) subunit gamma-8 (GNG8, K04544): human GNG8
  guanine nucleotide-binding protein G(I)/G(S)/G(O) subunit gamma-10 (GNG10, K04545): human GNG10
  guanine nucleotide-binding protein G(I)/G(S)/G(O) subunit gamma-11 (GNG11, K04546): human GNG11
  guanine nucleotide-binding protein G(I)/G(S)/G(O) subunit gamma-13 (GNG13, K04547): human GNG13
  guanine nucleotide-binding protein G(T) subunit gamma-T1 (GNGT1, K04548): human GNGT1
  guanine nucleotide-binding protein G(I)/G(S)/G(O) subunit gamma-T2 (GNGT2, K04549): human GNGT2
  metabotropic glutamate receptor 1 (GRM1, K04603): human GRM1
  metabotropic glutamate receptor 5 (GRM5, K04604): human GRM5
  metabotropic glutamate receptor 2 (GRM2, K04605): human GRM2, GRM3
  metabotropic glutamate receptor 3 (GRM3, K04606): human GRM3
  metabotropic glutamate receptor 4 (GRM4, K04607): human GRM4
  metabotropic glutamate receptor 6 (GRM6, K04608): human GRM6, GRM7, GRM8
  metabotropic glutamate receptor 7 (GRM7, K04609): human GRM7
  metabotropic glutamate receptor 8 (GRM8, K04610): human GRM8
  guanine nucleotide-binding protein G(i) subunit alpha (GNAI, K04630): human GNAI1, GNAI2, GNAI3; budding yeast GPA2
  guanine nucleotide-binding protein G(s) subunit alpha (GNAS, K04632): human GNAS
  guanine nucleotide-binding protein G(q) subunit alpha (GNAQ, K04634): human GNAQ
  voltage-dependent calcium channel L type alpha-1C (CACNA1C, CAV1.2, K04850): human CACNA1C
  voltage-dependent calcium channel L type alpha-1D (CACNA1D, CAV1.3, K04851): human CACNA1D
  inositol 1,4,5-triphosphate receptor type 1 (ITPR1, K04958): human ITPR1
  inositol 1,4,5-triphosphate receptor type 2 (ITPR2, K04959): human ITPR2
  inositol 1,4,5-triphosphate receptor type 3 (ITPR3, K04960): human ITPR3
  transient receptor potential cation channel subfamily C member 1 (TRPC1, K04964): human TRPC1
  potassium inwardly-rectifying channel subfamily J member 3 (KCNJ3, KIR3.1, K04997): human KCNJ3
  glutamate receptor 1 (GRIA1, K05197): human GRIA1
  glutamate receptor 2 (GRIA2, K05198): human GRIA2
  glutamate receptor 3 (GRIA3, K05199): human GRIA3
  glutamate receptor 4 (GRIA4, K05200): human GRIA4
  glutamate receptor, ionotropic kainate 1 (GRIK1, K05201): human GRIK1
  glutamate receptor, ionotropic kainate 2 (GRIK2, K05202): human GRIK2
  glutamate receptor, ionotropic kainate 3 (GRIK3, K05203): human GRIK3
  glutamate receptor, ionotropic kainate 4 (GRIK4, K05204): human GRIK4
  glutamate receptor, ionotropic kainate 5 (GRIK5, K05205): human GRIK5
  glutamate receptor ionotropic, NMDA 1 (GRIN1, K05208): human GRIN1
  glutamate receptor ionotropic, NMDA 2A (GRIN2A, K05209): human GRIN2A
  glutamate receptor ionotropic, NMDA 2B (GRIN2B, K05210): human GRIN2B
  glutamate receptor ionotropic, NMDA 2C (GRIN2C, K05211): human GRIN2C
  glutamate receptor ionotropic, NMDA 2D (GRIN2D, K05212): human GRIN2D
  glutamate receptor ionotropic, NMDA 3A (GRIN3A, K05213): human GRIN3A
  glutamate receptor ionotropic, NMDA 3B (GRIN3B, K05214): human GRIN3B
  solute carrier family 1 (neuronal/epithelial high affinity glutamate transporter), member 1 (SLC1A1, EAAT3, K05612): human SLC1A1
  solute carrier family 1 (glial high affinity glutamate transporter), member 2 (SLC1A2, EAAT2, K05613): human SLC1A2
  solute carrier family 1 (glial high affinity glutamate transporter), member 3 (SLC1A3, EAAT1, K05614): human SLC1A3
  solute carrier family 1 (high affinity glutamate/aspartate transporter), member 6 (SLC1A6, EAAT4, K05617): human SLC1A6
  solute carrier family 1 (glutamate transporter), member 7 (SLC1A7, EAAT5, K05618): human SLC1A7
  phosphatidylinositol phospholipase C, beta (PLCB, K05858) [EC 3.1.4.11]: human PLCB1, PLCB2, PLCB3, PLCB4
  serine/threonine-protein phosphatase 2B regulatory subunit (PPP3R, CNB, K06268): human CHP1, PPP3R1, PPP3R2, CHP2; budding yeast CNB1
  guanine nucleotide-binding protein G(I)/G(S)/G(T) subunit beta-3 (GNB3, K07825): human GNB3
  guanine nucleotide-binding protein G(I)/G(S)/G(O) subunit gamma-2 (GNG2, K07826): human GNG2
  adenylate cyclase 1 (ADCY1, K08041) [EC 4.6.1.1]: human ADCY1
  adenylate cyclase 2 (ADCY2, K08042) [EC 4.6.1.1]: human ADCY2
  adenylate cyclase 3 (ADCY3, K08043) [EC 4.6.1.1]: human ADCY3
  adenylate cyclase 4 (ADCY4, K08044) [EC 4.6.1.1]: human ADCY4
  adenylate cyclase 5 (ADCY5, K08045) [EC 4.6.1.1]: human ADCY5
  adenylate cyclase 6 (ADCY6, K08046) [EC 4.6.1.1]: human ADCY6
  adenylate cyclase 7 (ADCY7, K08047) [EC 4.6.1.1]: human ADCY7
  adenylate cyclase 8 (ADCY8, K08048) [EC 4.6.1.1]: human ADCY8
  adenylate cyclase 9 (ADCY9, K08049) [EC 4.6.1.1]: human ADCY9
  discs large protein 4 (DLG4, PSD95, K11828): human DLG4
  MFS transporter, ACS family, solute carrier family 17 (sodium-dependent inorganic phosphate cotransporter), member 6/7/8 (SLC17A6_7_8, K12302): human SLC17A8, SLC17A7, SLC17A6
  solute carrier family 38 (sodium-coupled neutral amino acid transporter), member 3 (SLC38A3, SNAT3, K13576): human SLC38A3
  solute carrier family 38 (sodium-coupled neutral amino acid transporter), member 2 (SLC38A2, SNAT2, K14207): human SLC38A2
  solute carrier family 38 (sodium-coupled neutral amino acid transporter), member 1 (SLC38A1, SNAT1, K14990): human SLC38A1
  discs, large-associated protein 1 (DLGAP1, GKAP, K15008): human DLGAP1
  SH3 and multiple ankyrin repeat domains protein (SHANK, K15009): human SHANK2, SHANK1, SHANK3
  homer (HOMER, K15010): human HOMER3, HOMER2, HOMER1
  cytosolic phospholipase A2 (PLA2G4, CPLA2, K16342) [EC 3.1.1.4]: human PLA2G4B, PLA2G4E, PLA2G4F, PLA2G4D, PLA2G4A, PLA2G4C, JMJD7-PLA2G4B
  classical protein kinase C beta type (PRKCB, K19662) [EC 2.7.11.13]: human PRKCB
  classical protein kinase C gamma type (PRKCG, K19663) [EC 2.7.11.13]: human PRKCG
  leucine zipper putative tumor suppressor 3 (LZTS3, K26472): human LZTS3
  neurochondrin (NCDN, K27819): human NCDN

[Compounds]
  L-Glutamate (C00025)
  L-Glutamine (C00064)
  Calcium cation (C00076)
  Diacylglycerol (C00165)
  Potassium cation (C00238)
  3',5'-Cyclic AMP (C00575)
  D-myo-Inositol 1,4,5-trisphosphate (C01245)
  Sodium cation (C01330)

[Network elements (human)]
  mGluR1-TRPC3 signaling pathway (N00953)
  VGCC-Ca2+ -apoptotic pathway (N00967)
  Transport of calcium (N00970)
  mGluR5-Ca2+ -apoptotic pathway (N00984)
  Glutamate-GRM-GNAQ/S signaling pathway (N01878)
  Glutamate-GRM-GNAI/O signaling pathway (N01879)
  GRM1/5-interacting scaffold proteins (N01880)
  GRM1/5-interacting partners (N01881)
  Transport of natrium, KA receptor (N01882)
  Transport of natrium, AMPAR (N01883)
  Transport of glutamate, EAAT (N01884)
  Transport of glutamine, SNAT (N01885)
  Glutamate transport in synapse (N01886)

[Related pathways]
  Citrate cycle (TCA cycle) (map00020)
  Calcium signaling pathway (map04020)
  Long-term potentiation (map04720)
  Synaptic vesicle cycle (map04721)
  Long-term depression (map04730)

[Cross-references]
  GO: 0051966

[References]
  Niswender CM and Conn PJ. Metabotropic glutamate receptors: physiology, pharmacology, and disease. Annu Rev Pharmacol Toxicol 50:295-322 (2010) doi:10.1146/annurev.pharmtox.011008.145533
  Ferraguti F et al. Metabotropic glutamate 1 receptor: current concepts and perspectives. Pharmacol Rev 60:536-81 (2008) doi:10.1124/pr.108.000166
  Hermans E and Challiss RA. Structural, signalling and regulatory properties of the group I metabotropic glutamate receptors: prototypic family C G-protein-coupled receptors. Biochem J 359:465-84 (2001) doi:10.1042/bj3590465
  Kim CH et al. Metabotropic glutamate receptors: phosphorylation and receptor signaling. J Neurosci Res 86:1-10 (2008) doi:10.1002/jnr.21437
  Meador-Woodruff JH et al. Molecular abnormalities of the glutamate synapse in the thalamus in schizophrenia. Ann N Y Acad Sci 1003:75-93 (2003) doi:10.1196/annals.1300.005
  Sanacora G et al. Targeting the glutamatergic system to develop novel, improved therapeutics for mood disorders. Nat Rev Drug Discov 7:426-37 (2008) doi:10.1038/nrd2462
  Gass JT and Olive MF. Glutamatergic substrates of drug addiction and alcoholism. Biochem Pharmacol 75:218-65 (2008) doi:10.1016/j.bcp.2007.06.039
  Palmada M and Centelles JJ. Excitatory amino acid neurotransmission. Pathways for metabolism, storage and reuptake of glutamate in brain. Front Biosci 3:d701-18 (1998) PMID:9665875
  Schoepp DD. Unveiling the functions of presynaptic metabotropic glutamate receptors in the central nervous system. J Pharmacol Exp Ther 299:12-20 (2001)
  de Jong AP and Verhage M. Presynaptic signal transduction pathways that modulate synaptic transmission. Curr Opin Neurobiol 19:245-53 (2009) doi:10.1016/j.conb.2009.06.005
  Pinheiro PS and Mulle C. Presynaptic glutamate receptors: physiological functions and mechanisms of action. Nat Rev Neurosci 9:423-36 (2008) doi:10.1038/nrn2379
  Byrnes KR et al. Metabotropic glutamate receptors as targets for multipotential treatment of neurological disorders. Neurotherapeutics 6:94-107 (2009) doi:10.1016/j.nurt.2008.10.038
  Conti F and Weinberg RJ. Shaping excitation at glutamatergic synapses. Trends Neurosci 22:451-8 (1999) doi:10.1016/S0166-2236(99)01445-9
  Sheng M and Kim MJ. Postsynaptic signaling and plasticity mechanisms. Science 298:776-80 (2002) doi:10.1126/science.1075333
  PubMed ids linked to this entry: 10481192, 11561058, 11672421, 12399578, 14684436, 17663464, 17706608, 18425072, 18464791, 19110202, 19112153, 19559598, 20055706, 9665875
